Caption: Propsed biosynthetic pathway for the linear and cyclic diaryl ether heptanoids.
Paper: Recent Studies on Cyclic 1,7-Diarylheptanoids: Their Isolation, Structures, Biological Activities, and Chemical Synthesis. Yurngdong Jahng, et al. Molecules. 2018 Dec;23(12):3107. PMC6321387, Scheme 1
Pathway figure: Propsed biosynthetic pathway for the linear and cyclic diaryl ether heptanoids
